GDNF family receptor alpha-2 (gene GFRA2, UniProt Q5E9X0, BMDBP02587)

Organism: Bos taurus
Type: enzyme
General function: Involved in receptor activity
Specific function: Receptor for neurturin. Mediates the NRTN-induced autophosphorylation and activation of the RET receptor. Also able to mediate GDNF signaling through the RET tyrosine kinase receptor (By similarity).

Associated metabolites:
L-Tyrosine